MNXR149215: 9H-carbazole,NADH:oxygen oxidoreductase (2,3-hydroxylating)

Reaction: NADH (MNXM10) + H(+) (MNXM1) + 9H-carbazole (MNXM733161) + O2 (MNXM735438) = 2'-aminobiphenyl-2,3-diol (MNXM2173) + NAD(+) (MNXM8)
Mass and charge balanced.
EC numbers: 1.14.12.22 (carbazole 1,9a-dioxygenase)

The same reaction in each source database:
- KEGG R05414 (9H-carbazole,NADH:oxygen oxidoreductase (2,3-hydroxylating)): Carbazole + Oxygen + NADH + H+ <=> 2'-Aminobiphenyl-2,3-diol + NAD+
- Rhea 27838: 9H-carbazole + NADH + O2 + H(+) = 2'-aminobiphenyl-2,3-diol + NAD(+)
- ModelSEED rxn03714 (9H-carbazole,NADH:oxygen oxidoreductase (2,3-hydroxylating); 9H-carbazole,NAD(P)H:oxygen oxidoreductase (2,3-hydroxylating); CARDO; R05414; carbazole 1,9a-dioxygenase): NADH + O2 + H+ + Carbazole = NAD + 2'-Aminobiphenyl-2,3-diol
